# 2-aminomuconate deaminase (2-hydroxymuconate-forming)
KEGG ortholog K20931
Symbol: cnbZ
EC: 3.5.99.11

Reactions catalysed:
2-Aminomuconate + H2O <=> 2-Hydroxymuconate + Ammonia (R11532)

Functional classification:
KEGG Orthology (KO) > Not Included in Pathway or Brite > Unclassified: metabolism > Enzymes with EC numbers
Enzymes > 3. Hydrolases > 3.5  Acting on carbon-nitrogen bonds, other than peptide bonds > 3.5.99  In other compounds > 3.5.99.11  2-aminomuconate deaminase (2-hydroxymuconate-forming)

References:
Liu L et al. A novel deaminase involved in chloronitrobenzene and nitrobenzene degradation with Comamonas sp. strain CNB-1. J Bacteriol 189:2677-82 (2007) doi:10.1128/JB.01762-06
